Organism: Cupriavidus necator (strain ATCC 17699 / DSM 428 / KCTC 22496 / NCIMB 10442 / H16 / Stanier 337) (Ralstonia eutropha)

Sub-pathway: AMP from ADP
Step 1 of 1: Adenylate kinase, gene adk (H16_A0603), UniProt Q0KE20, EC 2.7.4.3
  AMP + ATP = 2 ADP [RHEA:12973]
  Location: Cytoplasm
  Function: Catalyzes the reversible transfer of the terminal phosphate group between ATP and AMP. Plays an important role in cellular energy homeostasis and in adenine nucleotide metabolism.
  Evidence for the pathway: by sequence model

Sub-pathway: AMP from adenine
Step 1 of 1: Adenine phosphoribosyltransferase, gene apt (H16_A0395), UniProt Q0KEM6, EC 2.4.2.7
  AMP + diphosphate = 5-phospho-alpha-D-ribose 1-diphosphate + adenine [RHEA:16609]
  Location: Cytoplasm
  Evidence for the pathway: by sequence model

Pathway: AMP biosynthesis via salvage pathway (purine metabolism) in Cupriavidus necator (strain ATCC 17699 / DSM 428 / KCTC 22496 / NCIMB 10442 / H16 / Stanier 337) (Ralstonia eutropha).
